CRLF1
Type: protein
Organism: Homo sapiens
Identifier: O75462
Protein name: Cytokine receptor-like factor 1

Curated causal relations that act on it:
- CNTF (Ciliary neurotrophic factor) up-regulates CRLF1 by binding.
  Evidence (PMID 11294841; Homo sapiens): We recently demonstrated that cardiotrophin-like cytokine (clc) associates with the soluble orphan receptor cytokine-like factor-1 (clf) to form a heterodimeric cytokine that displayed activities only on cells expressing the tripartite cntf receptor on their surface